D-xylopyranose (Homo sapiens): relations recorded in HumanCyc
These relations were computed from reaction records, so a cited paper may support only one of the underlying steps.

D-xylopyranose is produced from D-xylofuranose; aldehydo-D-xylose.
D-xylopyranose is used to produce D-xylono-1,5-lactone.